neomycin biosynthesis

Source: MetaCyc pathway diagram

Identifier: PWY-7016

Processes:
1. ribostamycin + UDP-N-acetyl-α-D-glucosamine => UDP + 2'''-acetyl-6'''-deamino-6'''-hydroxyneomycin C + H+
   catalysed by: NeoK (needs or is activated by Mg2+) (inhibited by Zn2+, Cu2+)
2. 2'''-acetyl-6'''-deamino-6'''-hydroxyneomycin C + H2O => acetate + 6'''-deamino-6'''-hydroxyneomycin C
   catalysed by: NeoL
3. 6'''-deamino-6'''-hydroxyneomycin C + O2 => 6'''-deamino-6'''-oxoneomycin C + hydrogen peroxide
   catalysed by: NeoG
4. 6'''-deamino-6'''-oxoneomycin C + glu => 2-oxoglutarate + neomycin C
   catalysed by: NeoN
5. neomycin C => neomycin B
